A KEGG ortholog group

Functional classification
* KEGG Orthology (KO) > Not Included in Pathway or Brite > Unclassified: genetic information processing > Viral proteins

Name of this ortholog: Epseptimavirus homing endonuclease
KEGG ortholog K27405
